icn2 (ZFIN:ZDB-GENE-070822-9)
Organism: Danio rerio
Type: Gene Ontology causal activity model

Annotated activities:
- icn2 acts causally upstream of or within retina development in camera-type eye [PMID 30924555]
- icn2 acts causally upstream of or within glial cell development [PMID 30924555]